Candidate Homo sapiens genes, from OCR of the figure and alias matching: SIRT1, FNDC5, MDM2, DCX, BDNF, ARC, SDHB, NDUFS8, TFAM, COX5B, NRF1, ARG1

Caption: Neuroprotective effects of exercise-induced lactate and related mechanisms. (A) The activation of the lactate/GPR81 pathway by physical exercise has been demonstrated to promote neurogenesis [43]. This process may be related to the Akt/PKB signaling pathway. Furthermore, the process of exercise-induced lactate shuttling has been demonstrated to regulate histone lactylation, thereby influencing the proliferation of NSCs through the MDM2-p53 signaling pathway [9]. (B) Physical exercise has been observed to activate the lactate/GPR81/ERK1/2 pathway, thereby enhancing synaptic plasticity [44]. In addition, lactate has been observed to induce the activation of the SIRT1/PGC-1α/FNDC5/BDNF pathway, which further contributes to improved synaptic plasticity [45]. (C) The lactate/GPR81/ERK1/2 signaling pathway, which is activated by exercise, has been demonstrated to increase the number of hippocampal mitochondria. This phenomenon has been demonstrated to support oxidative phosphorylation, ATP production, mitochondrial biogenesis, and fusion [44]. Furthermore, the activation of PGC-1α by exercise has been linked to lactate signaling [46]. (D) Physical exercise has been shown to induce H3 histone lactylation in microglia, thereby suppressing their pro-inflammatory polarization [47]. (E) Physical exercise has been observed to stimulate lactate/GPR81/ERK1/2-PI3K/Akt signaling in brain outer membrane fibroblasts, thereby promoting cerebral angiogenesis [48]. Additionally, it has been demonstrated that physical exercise enhances angiogenesis through the activation of pathways such as Akt/eNOS/VEGF, which are critical for vascular development and repair [49]. This figure was created using BioRender (https://app.biorender.com/, accessed on 24 November 2025). Abbreviations: ↑, increase or activation; ⊥, decrease or inhibition; Akt, protein kinase B; Arc, activity-regulated cytoskeleton-associated protein; ARG1, Arginase-1; ATP, adenosine triphosphate; ATP5A1, ATP synthase, H+ transporting, mitochondrial F1 complex, α subunit 1; BDNF, brain-derived neurotrophic factor; c-Fos, c-fos proto-oncogene; COX5B, cytochrome c oxidase subunit 5B; DCX, doublecortin; NOS, endothelial nitric oxide synthase; ERK, extracellular regulated protein kinases; FNDC5, fibronectin type III domain-containing protein 5; GPR81, G protein-coupled receptor 81; IL, interleukin; MCT, monocarboxylate transporters; NDUFS8, NADH dehydrogenase (ubiquinone) Fe-S protein 8; NRF1, nuclear respiratory factor 1; NSC, neural stem cell; PGC-1α, peroxisome proliferator-activated receptor γ coactivator 1α; PI3K, phosphatidylinositol 3-kinase; PSD-95, postsynaptic density protein 95; SDHP, succinate dehydrogenase protein; SIRT, silent mating type information regulation 2 homolog; SYN, synaptophysin; TFAM, transcription factor A, mitochondrial; UQCRC1, ubiquinol-cytochrome c reductase core protein 1; VEGF, vascular endothelial growth factor
Paper: Beyond Fuel: Exercise-Induced Lactate as a Metabolic-Epigenetic Regulator in Central Nervous System Health and Disease. Boyi Zong, et al. Biomolecules. 2026 Jan;16(1). PMC12838923, F2
Pathway figure: Neuroprotective effects of exercise-induced lactate and related mechanisms
